methaneselenol
Mus musculus, Comparative Toxicogenomics Database, MeSH C019003

Methaneselenol affects the expression of protein:
- Gpx1 (PMID 16444005)

Interactions in context:
- [CTH protein results in increased metabolism of methionine selenoxide] which results in increased abundance of methaneselenol (PMID 16444005)
